A drug

[Properties]
  Source: Saccharopolyspora spinosa
  Component: Spinosyn A, Spinosyn D

[Efficacy]
  Pediculicide (veterinary), Nicotinic acetylcholine receptor allosteric site modulator

[Diseases]
  Head lice infestation

[Targets]
  nicotinic acetylcholine receptor (nAChR) allosteric site

This drug is Spinosad (USAN).
KEGG drug D09384
Also called: Natroba (TN)

[Classification]
  USP drug classification > Dermatological Agents > Pediculicides/Scabicides > Spinosad
  New drug approvals in the USA [br08319.html] > New molecular entities and new therapeutic biological products
  New drug approvals in the USA, Europe and Japan [br08328.html] > Approval dates by FDA, EMA and PMDA

[Comment]
  veterinary medicine
  mixture of Spinosyn A and Spinosyn D
  Product: D09384<US>

[Cross-references]
  CAS: 168316-95-8
  PubChem: 96026064
